Type: protein
Organism: Homo sapiens

Targets:
- [this protein] up-regulates the quantity of acetoacetyl-CoA(4-) (small molecule) by chemical modification. PMID 10964512
- [this protein] up-regulates the quantity of succinate(2-) (small molecule) by chemical modification. PMID 10964512
- [this protein] down-regulates the quantity of acetoacetic acid (small molecule) by chemical modification. PMID 10964512
- [this protein] down-regulates the quantity of succinyl-CoA(5-) (small molecule) by chemical modification. PMID 10964512

Regulator: OXCT2
Identifier: Q9BYC2
Protein name: Succinyl-CoA:3-ketoacid coenzyme A transferase 2, mitochondrial